(-)-camphor biosynthesis (PW126898)

Organism: Tanacetum vulgare
Category: Metabolic

Description
(-)-camphor biosynthesis occurs in the species Tanactum vulgare, or the tansy.

Compounds and other labels in the diagram
diphosphate; Geranyl-PP

References
PMID 5532413, PMID 4552632